A biochemical reaction

## Equation
3-O-Acetylpapaveroxine + H2O <=> Papaveroxine + Acetate

## Compounds
  H2O (C00001, H2O)
  Acetate (C00033, C2H4O2)
  Papaveroxine (C20299, C22H25NO7)
  3-O-Acetylpapaveroxine (C21591, C24H27NO8)

## Substrate-product pairs
  Papaveroxine / 3-O-Acetylpapaveroxine (RC00037)

## Pathways
  Isoquinoline alkaloid biosynthesis (map00950)
  Metabolic pathways (map01100)
  Biosynthesis of secondary metabolites (map01110)

## Modules
  Noscapine biosynthesis, (S)-reticuline => noscapine (M00946)

Name of this reaction: 3-O-acetylpapaveroxine acetatehydrolase
KEGG reaction R11693

## Enzymes
  3-O-acetylpapaveroxine carboxylesterase (EC 3.1.1.105)

## Orthologs
  3-O-acetylpapaveroxine carboxylesterase (CXE1, K22097)
